NK cells
Organism: Homo sapiens
Source: UniProt tissue, tissue

Members (28):
1. BST2, CARMIL2, CCDC88B, CCRL2, CD4, CLEC2D, CNR2, FCRL3, FCRL6, GZMH, HCST, HLA-E, HLA-F, IL10RA, IL23R, JAK3, KLRC1, KLRF1, LAT, LAT2, PCDH15, RASGRP1, SLAMF7, TAP1, TASL, TIGIT, TOX, TRAT1